ATP synthase subunit a (gene ATP6, UniProt Q45MM4, BMDBP00720)

Organism: Bos taurus
Type: enzyme
General function: Energy production and conversion

Associated metabolites
Hydrogen